Automatic matches of the figure's words to Homo sapiens gene names (unchecked): FYN, LYN, SYK, GAB2, PDK1, BTK

Caption: Schematic pathway illustrating the potential effect of curcumenol on Fc epsilon receptor I signaling. Curcumenol negatively regulates FcεRI signaling pathway by inhibiting the activation of Fyn, Lyn, Syk, PLCr, Akt, and MAPK. FcεRI, Fc epsilon receptor I; Fyn, Tyrosine-protein kinase Fyn; Lyn, Tyrosine-protein kinase Lyn; Syk, Spleen tyrosine kinase; Gab2, Grb2-associated binder2; PI3K, Phosphatidylinositol 3-kinase; PDK1, 3-phosphoinositide-dependent protein kinase 1; Akt, Ak strain transforming; Btk, Bruton tyrosine kinase; PLCr, Phospholipase C-gamma; PKC, Protein kinase C; LAT, Linker for activation of T cells; SOS, Son of sevenless; RAS, Rat sarcoma; Raf, Rapidly accelerated fibrosarcoma; MAPKKK, Mitogen-activated protein kinase kinase kinase; MAPK, Mitogen-activated protein kinase
Paper: Curcumenol Inhibits Mast Cells Activation in Ovalbumin-Induced Anaphylaxis Model Mice through Modulation of the Fc Epsilon Receptor I Signaling Pathway. Yun-Mi Kang, et al. Biomol Ther (Seoul). 2025 Jul 1;33(4). PMC12215033, F7
Pathway figure: Schematic pathway illustrating the potential effect of curcumenol on Fc epsilon receptor I signaling
